biotin (Homo sapiens): relations recorded in Recon X
The pairs below are inferred automatically from reactions and complexes. Any citations are for those, not for the pair itself.

biotin is produced from biocytin [PMID 5867120, 6883721, 7509806, 7758201, 8001986, 8593541 and 4 more].
biotin is used to produce biotinyl-5'-AMP [PMID 7842009, 12459313].